a 5-carboxycytosine in DNA (cpd45526) in ModelSEED biochemistry

formula C10H10N3O12P2R2, charge -3; SMILES *OP(=O)([O-])OC[C@H]1O[C@@H](n2cc(C(=O)[O-])c(N)nc2=O)C[C@@H]1OP(=O)([O-])O*

Synonyms: DNA containing 5-carboxycytosine; a DNA 5-carboxycytosine

MetaCyc 5-Carboxycytosine-DNA

Formed in:
- O2 + 2-Oxoglutarate + a 5-formylcytosine in DNA <=> CO2 + Succinate + H+ + a 5-carboxycytosine in DNA (rxn60461)
Consumed in:
- H2O + a 5-carboxycytosine in DNA <=> DNA-containing-a-Apyrimidinic-Sites + 5-carboxycytosine (rxn57907)